Organism: Bos taurus
Type: enzyme
General function: Involved in beta2-adrenergic receptor activity
Specific function: Beta-adrenergic receptors mediate the catecholamine-induced activation of adenylate cyclase through the action of G proteins. The beta-2-adrenergic receptor binds epinephrine with an approximately 30-fold greater affinity than it does norepinephrine (By similarity).

Associated metabolites
Epinephrine; Norepinephrine

Protein: Beta-2 adrenergic receptor (gene ADRB2, UniProt Q28044, BMDBP02578)